DIG2 (SGD:S000002888)
GO-CAM causal activity model. Organism: Saccharomyces cerevisiae S288C.

Annotated activities:
- DIG2 acts in negative regulation of transcription by RNA polymerase II (part of cellular response to pheromone) [genetic interaction: PMID 9094309]
- DIG2 acts in negative regulation of pseudohyphal growth [genetic interaction: PMID 9094309]
- DIG2 acts in negative regulation of invasive growth in response to glucose limitation [genetic interaction: PMID 8918885]
- DIG2 has transcription corepressor activity [direct assay: PMID 10825185]
Other statements:
- DIG2 (located in nucleus) [direct assay: PMID 9094309]
- DIG2 (part of Ste12p-Dig1p-Dig2p complex) [direct assay: PMID 16782869]